Possible Homo sapiens genes, matched automatically to the figure's text: SMAD4, SMAD3, EP300, MAP2K1, SMAD1, MAPK3, SMAD6, SMAD7, SMAD9, SMAD2, MAPK1, COL1A2, SMAD5, ELK1, EGR1, ABL1

Caption: Regulation of TGF-β responses by Egr-1 and its inhibitor. A. TGF-β binds to the TβR1–TβR2 complex causing activation of Smad2/3. The pSmad2/3-Smad4 complex then translocates into the nucleus, where it binds to Smad binding elements (SBE) of target genes. The coactivator p300 is recruited to the Smad complex to activate COL1A2 transcription. TGF-β also activates a non-Smad pathway via c-Abl which in turn stimulates Egr-1 via MAP kinase. Egr-1 then binds to the Egr-1 binding element (EBS) to further stimulate COL1A2 transcription. B: Nab2 modulates Egr-1 activity and TGF-β signaling. In unstimulated fibroblasts (basal state), small amounts of Egr-1 and Nab2 are constitutively associated with the COL1A2 promoter (left upper panel). During early TGF-β stimulation (30min–4h) (right upper panel), Egr-1 is induced and Egr-1 is recruited to the COL1A2 promoter, where it enhances histone H4 hyperacetylation and stimulates transcription. Sustained TGF-β stimulation (2–48h) (left lower panel) leads to increased Nab2 expression and its accumulation in the Egr-1-COL1A2 transcriptional complex, where recruitment of HDAC1 resulting in H4 histone deacetylation and transcriptional silencing. In pathological fibrosis associated with constitutive Egr-1 expression (exemplified by scleroderma fibroblasts), defective Nab2 induction or function might results in unopposed Egr-1 signaling and target gene transcription (right lower panel).
Paper: Early growth response transcription factors: key mediators of fibrosis and novel targets for anti-fibrotic therapy. Swati Bhattacharyya, et al. Matrix Biol. ;30(4):235-242. PMC3135176
Pathway figure: Early growth response transcription factors: key mediators of fibrosis and novel targets for anti-fibrotic therapy
